EC 1.1.1.153: sepiapterin reductase (L-erythro-7,8-dihydrobiopterin-forming) (BRENDA) (part 3 of 4)
Reaction: L-erythro-7,8-dihydrobiopterin + NADP+ = sepiapterin + NADPH + H+
pH stability in Rattus norvegicus: 5.5 (unstable) [Matsubara 1966, Katoh 1971]
Storage in Rattus norvegicus: -80°C, in 50 mM potassium phosphate buffer, 0,1 M KCl, pH 6.8 [Sueoka 1982]
Cloning in Rattus norvegicus: recombinant protein expressed in Escherichia coli [Citron 1990]; site-directed mutagenesis, recombinant protein expressed in Escherichia coli GI724 [Fujimoto 2001]; host cells transfected with sense, antisense and inverse antisense oligodeoxynucleotides [Fujimoto 2003]
Purification in Rattus norvegicus: liver [Citron 1990, Nagai 1968a, Matsubara 1966]; native enzyme from erythrocytes [Katoh 1984]; brain, partially, from erythrocytes to homogeneity [Katoh 1982]; native enzyme partially from brain by ammonium sulfate fractionation and hydroxylapatite chromatography, and from erythrocytes to homogeneity by affinity chromatography and isoelectric focusing [Katoh 1982]; native enzyme from erythrocytes by hydroxylapatite and NADP+-affinity chromatography, to homogeneity [Smith 1987]
Names used in Rattus norvegicus: SR [Katoh 1971, Katoh 1982, Nagai 1968b]; SPR [Katoh 1984, Ranjpour 2021]; sepiapterin reductase [Yang 2015]

Protein in Equus caballus: studied in [Katoh 1971]
Natural substrates and products in Equus caballus: 6-(S)-lactoyl-7,8-dihydropterin + NADPH <=> 6-(L-erythro-1',2'-dihydroxypropyl)-7,8-dihydropterin + NADP+ (equilibrium lies much in favor of dihydrobiopterin formation) [Katoh 1971]; 6-(S)-lactoyl-7,8-dihydropterin + NADPH <=> 6-(L-erythro-1',2'-dihydroxypropyl)-7,8-dihydropterin + NADP+ (reverse reaction, L-erythro and L-threo-dihydroneopterin are also oxidized, the corresponding D-isomers are inactive) [Katoh 1971]; sepiapterin + NADPH + H+ <=> 7,8-dihydrobiopterin + NADP+ [Katoh 1971]
Substrates and products in Equus caballus: 6-(S)-lactoyl-7,8-dihydropterin + NADPH <=> 6-(L-erythro-1',2'-dihydroxypropyl)-7,8-dihydropterin + NADP+ (in the reverse reaction, L-erythro and L-threo-dihydroneopterin are also oxidized, the corresponding L-isomers are inactive) [Katoh 1971]; isosepiapterin + NADPH -> 6-(1-hydroxypropyl)-dihydropterin + NADP+ [Katoh 1971]; isosepiapterin + NADPH <=> ? + NADP+ [Katoh 1971]; L-erythro-dihydroneopterin + NADP+ <=> ? (D-isomer completely inactive) [Katoh 1971]; L-erythro-dihydroneopterin + NADP+ <=> ? (very slow activity, no activity with the D-isomer) [Katoh 1971]; L-threo-dihydroneopterin + NADP+ <=> ? (D-isomer completely inactive) [Katoh 1971]; L-threo-dihydroneopterin + NADP+ <=> ? (very slow activity, no activity with the D-isomer) [Katoh 1971]; not: 6-acetyl-7-methyldihydropterin [Katoh 1971]; no activity with 6-acetyl-7-methyl-7,8-dihydropterin [Katoh 1971]; xanthopterin B2 + NADPH -> 6-(1',2'-dihydroxypropyl)-dihydrolumazine + NADP+ [Katoh 1971]; xanthopterin-B2 + NADPH <=> ? + NADP+ [Katoh 1971]
Cofactors in Equus caballus: NAD+ (reverse reaction, one-fifth of that with NADP+) [Katoh 1971]; NADH (activity one-fourth of that with NADPH) [Katoh 1971]; NADP+ [Katoh 1971]; NADPH [Katoh 1971]
Inhibitors (-) in Equus caballus: 2,4-dinitrophenol (37% inhibition of the reductive reaction at 0.01 mM; slight) [Katoh 1971]; 6,7-Diethylpterin-H2 [Katoh 1971]; 6,7-dimethyldihydropterin (0.05 mM: 70% inhibition) [Katoh 1971]; 6,7-dimethyllumazine (slight) [Katoh 1971]; 6,7-dimethylpterin (0.05 mM: 46% inhibition; 46% inhibition of the reductive reaction at 0.05 mM) [Katoh 1971]; 6,7-dimethylpterin-H2 (70% inhibition of the reductive reaction at 0.05 mM) [Katoh 1971]; 6-Carboxypterin (77% inhibition of the reductive reaction at 0.05 mM; IC50 0.014 mM, 0.05 mM: 77% inhibition) [Katoh 1971]; 6-Hydroxymethylpterin (0.05 mM: 23% inhibition; 23% inhibition of the reductive reaction at 0.05 mM) [Katoh 1971]; 6-methyldihydropterin (0.05 mM: 59% inhibition) [Katoh 1971]; 6-methylpterin (10% inhibition of the reductive reaction at 0.05 mM; slight) [Katoh 1971]; 6-Methylpterin-H2 (59% inhibition of the reductive reaction at 0.05 mM) [Katoh 1971]; 7-Methylpterin (0.05 mM: 18% inhibition; 18% inhibition of the reductive reaction at 0.05 mM) [Katoh 1971]; acetic acid (IC50 0.45 mM, pH 6.5) [Katoh 1971]; benzoic acid (0.03 mM: 40% inhibition; 40% inhibition of the reductive reaction at 0.03 mM) [Katoh 1971]; biopterin (0.05 mM: 24% inhibition; 24% inhibition of the reductive reaction at 0.05 mM) [Katoh 1971]; biopterin-H2 (31% inhibition of the reductive reaction at 0.05 mM) [Katoh 1971]; D,L-Lactic acid (0.03 mM, 20% inhibition) [Katoh 1971]; D-erythro-neopterin (14% inhibition of the reductive reaction at 0.05 mM) [Katoh 1971]; D-erythro-neopterin-H2 (7% inhibition of the reductive reaction at 0.05 mM) [Katoh 1971]; dihydrobiopterin (0.05 mM: 31% inhibition) [Katoh 1971]; dihydroxanthopterin (slight) [Katoh 1971]; DL-lactic acid (20% inhibition of the reductive reaction at 0.03 mM) [Katoh 1971]; formic acid (slight) [Katoh 1971]; iodoacetate (72% inhibition of the reductive reaction at 0.1 mM) [Katoh 1971]; Isosepiapterin (83% inhibition of the reductive reaction at 0.05 mM; IC50 0.0065 mM, 0.05 mM: 83% inhibition) [Katoh 1971]; Isoxanthopterin (0.05 mM: very slight) [Katoh 1971]; KCN (25% inhibition of the reductive reaction at 2.5 mM; slight) [Katoh 1971]; L-erythro-dihydroneopterin (0.05 mM: 29% inhibition, D-isomer: slight inhibition) [Katoh 1971]; L-Erythro-neopterin (0.05 mM: 21% inhibition, D-isomer: slight inhibition; 21% inhibition of the reductive reaction at 0.05 mM) [Katoh 1971]; L-Erythro-neopterin-H2 (29% inhibition of the reductive reaction at 0.05 mM) [Katoh 1971]
Inhibitors (-) in Equus caballus: Leucopterin (0.05 mM: 21% inhibition; 21% inhibition of the reductive reaction at 0.05 mM) [Katoh 1971]; monoiodoacetate [Katoh 1971]; other unconjugated pteridines, e.g. xanthopterin, that cause slight inhibition of enzymatic reduction [Katoh 1971]; n-butyric acid (IC50 0.032 mM, pH 6.5) [Katoh 1971]; N-ethylmaleimide [Katoh 1971]; n-valeric acid (IC50 0.25 mM, pH 6.5) [Katoh 1971]; NADPH (above 0.1 mM) [Katoh 1971]; NaN3 (15% inhibition of the reductive reaction at 5 mM; slight) [Katoh 1971]; NEM (35% inhibition of the reductive reaction at 0.1 mM, 88% at 1 mM) [Katoh 1971]; p-chloromercuribenzoate [Katoh 1971]; PCMB (93% inhibition of the reductive reaction at 0.01 mM) [Katoh 1971]; Propionamide (0.03 mM, 14% inhibition; 14% inhibition of the reductive reaction at 0.03 mM) [Katoh 1971]; propionic acid (43% inhibition of the reductive reaction at 0.03 mM; IC50 0.0045 mM, pH 6.5) [Katoh 1971]; pterin (0.05 mM: 18% inhibition; 18% inhibition of the reductive reaction at 0.05 mM) [Katoh 1971]; Pyruvic acid (9% inhibition of the reductive reaction at 0.03 mM; slight) [Katoh 1971]; sepiapterin (above 0.05 mM) [Katoh 1971]; Sodium acetate [Katoh 1971]; Xanthopterin (slight) [Katoh 1971]; Xanthopterin B2 (slight) [Katoh 1971]; Xanthopterin-B2 (12% inhibition of the reductive reaction at 0.05 mM) [Katoh 1971]; xanthopterin-H2 (9% inhibition of the reductive reaction at 0.05 mM) [Katoh 1971]
IC50 in Equus caballus: 0.0045 mM for propionic acid (IC50 0.0045 mM, pH 6.5) [Katoh 1971]; 0.0065 mM for Isosepiapterin (IC50 0.0065 mM, 0.05 mM: 83% inhibition) [Katoh 1971]; 0.014 mM for 6-Carboxypterin (IC50 0.014 mM, 0.05 mM: 77% inhibition) [Katoh 1971]; 0.032 mM for n-butyric acid (IC50 0.032 mM, pH 6.5) [Katoh 1971]; 0.25 mM for n-valeric acid (IC50 0.25 mM, pH 6.5) [Katoh 1971]; 0.45 mM for acetic acid (IC50 0.45 mM, pH 6.5) [Katoh 1971]
KM in Equus caballus: kinetics [Katoh 1971]; 0.0014 mM for NADPH (pH 10.4, 25°C) [Katoh 1971]; 0.0021 mM for sepiapterin (pH 10.4, 25°C) [Katoh 1971]; 0.0057 mM for NADP+ (pH 10.4, 25°C) [Katoh 1971]; 0.0077 mM for 7,8-dihydrobiopterin (pH 10.4, 25°C) [Katoh 1971]; 0.014 mM for NADPH [Katoh 1971]; 0.021 mM for sepiapterin [Katoh 1971]; 0.057 mM for dihydrobiopterin (at pH 10.4) [Katoh 1971]; 0.077 mM for NADP+ (at pH 10.4) [Katoh 1971]
Specific activity in Equus caballus: purified enzyme [Katoh 1971]
Localisation in Equus caballus: cytoplasm (92% of total activity) [Katoh 1971]; intracellular localization, overview [Katoh 1971]
Source tissue in Equus caballus: blood [Katoh 1971]; erythrocyte [Katoh 1971]; liver [Katoh 1971]
pH optimum in Equus caballus: 5.5 (in potassium phosphate buffer) [Katoh 1971]; 5.5 (for reduction of sepiapterin) [Katoh 1971]; 6.4 (substrate reduction reaction, assay at) [Katoh 1971]; 10.4 (the reverse reaction, oxidation of 7,8-dihydrobiopterin, activity rises with rise of pH) [Katoh 1971]; 10.4 (substrate oxidation reaction, assay at) [Katoh 1971]
Temperature optimum in Equus caballus: 25 °C (assay at) [Katoh 1971]
pH stability in Equus caballus: 5.5 (unstable) [Katoh 1971]; 5.5 (pH 6.4 for enzyme assay) [Katoh 1971]
Stability in Equus caballus: bovine serum albumin stabilizes [Katoh 1971]; NADP+ stabilizes [Katoh 1971]
Storage in Equus caballus: -15°C, in 150 mM Tris-HCl buffer, pH 6.0, second hydroxylapatite fraction, for 1 week, relatively little loss of activity [Katoh 1971]; -15°C, purified enzyme, 0.01 M potassium phosphate buffer, pH 6.0, stable for 1 week with little loss of activity [Katoh 1971]
Purification in Equus caballus: liver [Katoh 1971]; native enzyme 5000fold from liver by ammonium sulfate and protamine sulfate fractionation, and two times treatment by hydroxylapatite and anion exchange chromatography [Katoh 1971]
Names used in Equus caballus: SR [Katoh 1971]

Protein in Chlorobaculum tepidum: studied in [Cho 1999, Choi 2005a, Supangat 2005, Supangat 2006, Supangat 2008]
Reaction and mechanism in Chlorobaculum tepidum: L-erythro-7,8-dihydrobiopterin + NADP+ = sepiapterin + NADPH + H+ (enzyme also reduces carbonyl compounds of non-pteridine derivatives) [Cho 1999]; L-erythro-7,8-dihydrobiopterin + NADP+ = sepiapterin + NADPH + H+ (active site structure) [Supangat 2005]; L-erythro-7,8-dihydrobiopterin + NADP+ = sepiapterin + NADPH + H+ (active site structure, substrate binding mode for stereospecific production of L-threo-tetrahydrobiopterin, stereospecific hydride transfer, mechanism, structure-function relationship, overview) [Supangat 2006]
Natural substrates and products in Chlorobaculum tepidum: 6-(S)-lactoyl-7,8-dihydropterin + NADPH -> 6-(L-erythro-1',2'-dihydroxypropyl)-7,8-dihydropterin + NADP+ [Cho 1999]; 6-pyruvoyltetrahydropterin + 2 NADPH + 2 H+ -> L-threo-tetrahydrobiopterin + 2 NADP+ (final step in the synthesis of tetrahydrobiopterin; product: no formation of the L-erythro isomer) [Choi 2005a]; 6-pyruvoyl tetrahydropterin + 2 NADPH + 2 H+ -> L-threo-(6R,1'S,2'S)-5,6,7,8-tetrahydrobiopterin + NADP+ (last step of the de novo tetrahydrobiopterin biosynthesis initiating from GTP) [Supangat 2005]; 6-pyruvoyl tetrahydropterin + 2 NADPH + 2 H+ -> L-threo-(6R,1'S,2'S)-5,6,7,8-tetrahydrobiopterin + NADP+ (last step of the tetrahydrobiopterin biosynthesis) [Supangat 2006]
Substrates and products in Chlorobaculum tepidum: diacetyl + NADPH -> ? [Cho 1999]; dihydrotepidopterin + NADP+ -> ? (15% relative activity) [Cho 1999]; L-erythro-dihydrobiopterin + NADP+ -> ? [Cho 1999]; L-threo-dihydrobiopterin + NADP+ <=> ? (D-isomer 45% relative activity) [Cho 1999]; L-threo-dihydroneopterin + NADP+ -> ? [Cho 1999]; not: methylglyoxal, menadione [Cho 1999]; phenylglyoxal + NADPH -> ? [Cho 1999]; 6-pyruvoyltetrahydropterin + 2 NADPH + 2 H+ -> L-threo-tetrahydrobiopterin + 2 NADP+ (product: no formation of the L-erythro isomer) [Choi 2005a]; sepiapterin + NADPH + H+ -> 7,8-dihydrobiopterin + NADP+ [Choi 2005a, Supangat 2008]; 6-pyruvoyl tetrahydropterin + 2 NADPH + 2 H+ -> L-threo-(6R,1'S,2'S)-5,6,7,8-tetrahydrobiopterin + NADP+ (two reductive steps oxidizing NADPH) [Supangat 2005]; 6-pyruvoyl tetrahydropterin + 2 NADPH + 2 H+ -> L-threo-(6R,1'S,2'S)-5,6,7,8-tetrahydrobiopterin + NADP+ (substrate binding mode for stereospecific production of L-threo-tetrahydrobiopterin, structure-function relationship) [Supangat 2006]; 6-pyruvoyl tetrahydropterin + 2 NADPH + 2 H+ -> L-threo-(6R,1'S,2'S)-5,6,7,8-tetrahydrobiopterin + NADP+ [Supangat 2008]
Cofactors in Chlorobaculum tepidum: does not show any activity with NADH [Cho 1999]; NADPH [Choi 2005a, Supangat 2005, Supangat 2008]; NADPH (determination and analysis of the binding structure of NADPH and NADP+ to the enzyme, overview) [Supangat 2006]
Inhibitors (-) in Chlorobaculum tepidum: Melatonin (very slight) [Cho 1999]; N-acetyldopamine (very slight) [Cho 1999]; N-acetylserotonin (very slight) [Cho 1999]
KM in Chlorobaculum tepidum: 0.0062 mM for NADPH [Cho 1999]; 0.021 mM for sepiapterin [Cho 1999]; 4 mM for diacetyl [Cho 1999]; 0.00018 mM for sepiapterin (wild type enzyme) [Supangat 2008]; 0.00072 mM for sepiapterin (mutant enzyme F99A) [Supangat 2008]; 0.0016 mM for sepiapterin (mutant enzyme W196A) [Supangat 2008]
Specific activity in Chlorobaculum tepidum: 31.5 µmol/min/mg [Cho 1999]
Variants in Chlorobaculum tepidum: F99A (the mutant shows 3.9fold higher Km and lower Vmax (8.95%) than the wild type enzyme) [Supangat 2008]; W196A (the mutant shows 8.7fold higher Km and lower Vmax (5.64%) than the wild type enzyme) [Supangat 2008]
Subunits in Chlorobaculum tepidum: homodimer (2 * 26000, gradient SDS-PAGE) [Cho 1999]; structure-function relationship, amino acid sequence comparison of several species [Supangat 2006]
Molecular weight in Chlorobaculum tepidum: 26000 Da (2 * 26000, gradient SDS-PAGE) [Cho 1999]; 55000 Da (gel filtration) [Cho 1999]
pH optimum in Chlorobaculum tepidum: 8.8 (in Tris-HCl buffer or in glycine-NaOH buffer) [Cho 1999]
Temperature optimum in Chlorobaculum tepidum: 50 °C (highest activity, activity decreases slowly above) [Cho 1999]
Thermal stability in Chlorobaculum tepidum: 25-50 °C (relativley stable for 2 h in this range, loss of activity in 20 min at 70°C) [Cho 1999]; 72 °C (the melting temperature of the wild type enzyme is at 72.77°C) [Supangat 2008]
Storage in Chlorobaculum tepidum: -70°C, in 20 mM Tris-HCl, pH 8.8 [Cho 1999]
Crystal structure in Chlorobaculum tepidum: purified native and selenomethionine-labeled enzyme, hanging drop vapour diffusion microbatch method, 18°C, 0.004 ml protein solution containing 10 mg/ml protein in 20 mM Tris-HCl, pH 8.0, is mixed with 0.001 ml of a mixture of 0.004 ml or reservoir solution containing 0.2 M MgCl2, 0.1 M Tris-HCl, pH 8.5, and 34% PEG 400, and 0.001 ml additive solution 1 M guanidinium hydrochloride, 2 days, X-ray diffraction structure determination and analysis at 2.1 A resolution [Supangat 2005]; purified native and selenomethionine-labeled enzyme alone and in complex with NADP+ and sepiapterin, hanging drop vapour diffusion method, 18°C, 0.004 ml protein solution, with or without 10 mM NADP+ and sepiapterin, is mixed with 0.001 ml of a mixture of 0.004 ml or reservoir solution containing 0.2 M MgCl2, 0.1 M Tris-HCl, pH 8.5, and 34% PEG 400, and 0.001 ml additive solution 1 M guanidinium hydrochloride, X-ray diffraction structure determination and analysis at 2.1 A and 1.7 A resolution, respectively [Supangat 2006]
Cloning in Chlorobaculum tepidum: expressed in Escherichia coli BL21(DE3)/pLysS [Choi 2005a]; expression of His-tagged native and selenomethionine-labeled enzyme in Escherichia coli strain BL21(DE3) [Supangat 2005]; expressed in Escherichia coli BL21(DE3) cells [Supangat 2008]
Purification in Chlorobaculum tepidum: recombinant protein using His-tag [Choi 2005a]; recombinant His-tagged native and selenomethionine-labeled enzyme from Escherichia coli strain BL21(DE3) by nickel affinity and anion exchange chromatography, followed by gel filtration [Supangat 2005]; Ni-NTA bead chromatography, MonoQ column chromatography, and Superdex 200 gel filtration [Supangat 2008]
Names used in Chlorobaculum tepidum: SR [Supangat 2005, Supangat 2006]

Protein in Dictyostelium discoideum: studied in [Kim 2000, Choi 2006, Choi 2005b]; axenic strain Ax2 [Kim 2007]
Natural substrates and products in Dictyostelium discoideum: 6-(S)-lactoyl-7,8-dihydropterin + NADPH -> 6-(L-erythro-1',2'-dihydroxypropyl)-7,8-dihydropterin + NADP+ [Kim 2000]; 1'-oxo-2'-D-hydroxypropyl-tetrahydropterin + NADPH -> tetrahydrodictyopterin + NADP+ [Choi 2006]; 1'-oxo-2'-L-hydroxypropyl-tetrahydropterin + NADPH -> L-erythro-tetrahydrobiopterin + NADP+ [Choi 2006]; 6-pyruvoyltetrahydropterin + NADPH -> 1'-oxo-2'-L-hydroxypropyl-tetrahydropterin + NADP+ (product: no synthesis of the D-isomer) [Choi 2006]; quantitative in vivo assay and product determination [Choi 2006]; 1'-oxo-2'-D-hydroxypropyl-tetrahydropterin + NADP+ -> D-sepiapterin + NADPH [Choi 2005b]; 1'-oxo-2'-L-hydroxypropyl-tetrahydropterin + NADP+ -> L-sepiapterin + NADPH [Choi 2005b]; 6-pyruvoyl tetrahydropterin + NADPH + H+ -> 1'-oxo-2'-L-hydroxypropyl-tetrahydropterin + NADP+ [Choi 2005b]; D-threo-tetrahydrobiopterin is synthesized via 1'-oxo-2'-D-hydroxypropyl-tetrahydropterin in Dictyostelium discoideum strain Ax2 [Choi 2005b]; 6-pyruvoyl-5,6,7,8-tetrahydropterin + NADPH <=> tetrahydrobiopterin + NADP+ [Kim 2007]; tetrahydropteridines in Dictyostelium are associated with mitochondrial function, probably via direct protection against oxidative stress, tetrahydropteridine deficiency impairs mitochondrial function in Dictyostelium discoideum Ax2 [Kim 2007]; sepiapterin + NADPH + H+ <=> 7,8-dihydrobiopterin + NADP+ [Kim 2007]
Substrates and products in Dictyostelium discoideum: 1'-oxo-2'-D-hydroxypropyl-tetrahydropterin + NADPH -> tetrahydrodictyopterin + NADP+ (preferred substrate) [Choi 2006]; product determination [Choi 2006]; 1'-oxo-2'-D-hydroxypropyl-tetrahydropterin + NADP+ -> D-sepiapterin + NADPH (product: i.e. 1'-oxo-2'-D-hydroxypropyl-dihydropterin) [Choi 2005b]; 1'-oxo-2'-L-hydroxypropyl-tetrahydropterin + NADP+ -> L-sepiapterin + NADPH (product: i.e. 1'-oxo-2'-L-hydroxypropyl-dihydropterin) [Choi 2005b]; 6-pyruvoyl tetrahydropterin + NADPH + H+ -> 1'-oxo-2'-L-hydroxypropyl-tetrahydropterin + NADP+ (1'-oxo-2'-D-hydroxypropyl-tetrahydropterin is formed by an aldose reductase-like enzyme activity, not by SR) [Choi 2005b]; the enzyme catalyzes the final step in the tetrahydrobiopterin biosynthesis [Kim 2007]
Cofactors in Dictyostelium discoideum: NADPH [Choi 2006, Choi 2005b]; NADP+ [Choi 2005b]
Inhibitors (-) in Dictyostelium discoideum: Melatonin [Kim 2000]; N-acetylserotonin [Kim 2000]
KM in Dictyostelium discoideum: 0.04 mM for sepiapterin [Kim 2000]; 0.052 mM for NADPH [Kim 2000]
Source tissue in Dictyostelium discoideum: SR gene expression and activity in different developmental stages [Choi 2006]
Variants in Dictyostelium discoideum: construction of insertion mutants, the gene disruption leads to complete loss of enzyme activity [Choi 2005b]; construction of a mutant disrupted in the gene encoding sepiapterin reductase, the SR mutant produces about 3% of tetrahydropteridines compared to the wild-type and shows several functional defects related to mitochondria and oxidative stress, as retarded growth, poor spore viability, impaired mitochondrial function, and increased susceptibility to oxidative stress induced by hydroxylamine or cumene-hydroperoxide, overview. The physiological defects are almost completely rescued by extrachromosomal expression of the endogenous enzyme [Kim 2007]
Subunits in Dictyostelium discoideum: x * 32372, SDS-PAGE, includes His-tag residues [Kim 2000]; x * 30000, Western blot analysis of native enzyme from crude cell extract [Kim 2000]; x * 29969, determined by cDNA sequence [Kim 2000]
Molecular weight in Dictyostelium discoideum: 29969 Da (x * 29969, determined by cDNA sequence) [Kim 2000]; 30000 Da (x * 30000, Western blot analysis of native enzyme from crude cell extract) [Kim 2000]; 32372 Da (x * 32372, SDS-PAGE, includes His-tag residues) [Kim 2000]
pH optimum in Dictyostelium discoideum: 5.5 (most active, sodium phosphate buffer) [Kim 2000]; 6.5 (assay at) [Choi 2006]
Temperature optimum in Dictyostelium discoideum: 30 °C [Kim 2000]; 22 °C (assay at) [Choi 2006]
Storage in Dictyostelium discoideum: -70°C, after dialyzation against Pipes, pH 7.5, 10% glycerol [Kim 2000]
Cloning in Dictyostelium discoideum: recombinant protein expressed in Escherichia coli [Kim 2000]
Names used in Dictyostelium discoideum: SR [Choi 2006, Choi 2005b]

Protein in Mus musculus: studied in [Katoh 1974, Kerler 1990, Ikemoto 2002, Hirakawa 2009]; Spr (Q64105) [Auerbach 1997, Fujita 2020]; wild-type C57BL/6J mice [Takazawa 2008]
Natural substrates and products in Mus musculus: 6-(S)-lactoyl-7,8-dihydropterin + NADPH <=> 6-(L-erythro-1',2'-dihydroxypropyl)-7,8-dihydropterin + NADP+ [Katoh 1974]; 6-(S)-lactoyl-7,8-dihydropterin + NADPH -> 6-(L-erythro-1',2'-dihydroxypropyl)-7,8-dihydropterin + NADP+ (terminal step in the biosynthetic pathway for tetrahydrobiopterin) [Kerler 1990]; 6-(S)-lactoyl-7,8-dihydropterin + NADPH -> 6-(L-erythro-1',2'-dihydroxypropyl)-7,8-dihydropterin + NADP+ [Auerbach 1997]; final step in the synthesis of tetrahydrobiopterin [Ikemoto 2002]; 6-pyruvoyl-5,6,7,8-tetrahydropterin + NADPH <=> tetrahydrobiopterin + NADP+ [Takazawa 2008]; sepiapterin + NADPH + H+ <=> 7,8-dihydrobiopterin + NADP+ [Takazawa 2008]
Substrates and products in Mus musculus: 6-(S)-lactoyl-7,8-dihydropterin + NADPH -> 6-(L-erythro-1',2'-dihydroxypropyl)-7,8-dihydropterin + NADP+ [Kerler 1990]; sepiapterin + NADPH + H+ -> 7,8-dihydrobiopterin + NADP+ [Ikemoto 2002, Hirakawa 2009]; 6-pyruvoyl tetrahydropterin + NADPH + H+ -> 1'-oxo-2'-L-hydroxypropyl-tetrahydropterin + NADP+ [Hirakawa 2009]
Cofactors in Mus musculus: NADPH [Katoh 1974, Kerler 1990, Ikemoto 2002, Hirakawa 2009]
Inhibitors (-) in Mus musculus: N-acetylserotonin [Auerbach 1997]; N-chloroserotonin (strong inhibitor) [Auerbach 1997]; N-methoxyacetylserotonin (strong competitive inhibitor) [Auerbach 1997]; oxaloacetate [Auerbach 1997]; N-acetylserotonin (activity is completely inhibited by the addition of 0.5 mM N-acetylserotonin) [Hirakawa 2009]; QM385 [Fujita 2020]; SPRi3 [Fujita 2020]; sulfasalazine [Fujita 2020]
Function in Mus musculus: malfunction (enzyme inhibition reduces pain hypersensitivity in a mouse model of joint inflammation) [Fujita 2020]
Source tissue in Mus musculus: blood [Katoh 1974]; erythrocyte [Katoh 1974, Kerler 1990]; liver [Katoh 1974, Ikemoto 2002, Hirakawa 2009]; not in leukocytes and ascites tumor cells [Katoh 1974]; bone marrow [Kerler 1990]; reticulocyte [Kerler 1990]; spleen [Kerler 1990]; brain [Takazawa 2008]
Variants in Mus musculus: construction of enzyme knockout mice, the SPR null mice show partial lethality and highly reduced tetrahydrobiopterin content, e.g. less than 10% of wild-type levels in the brain, and monoamine contents. Spr-null mice exhibit severe monoamine deficiencies and a tremor-like phenotype after weaning, pteridine contents in the tissues of Spr mutant mice, phenotype, overview [Takazawa 2008]
Molecular weight in Mus musculus: 30000 Da (SDS-PAGE) [Ikemoto 2002]
Storage in Mus musculus: -70°C, desalted extracts, several weeks without significant loss of activity [Kerler 1990]
Crystal structure in Mus musculus: vapour diffusion technique [Auerbach 1997]
Cloning in Mus musculus: recombinant protein expressed in Escherichia coli [Auerbach 1997]
Purification in Mus musculus: recombinant protein of Escherichia coli [Auerbach 1997]
Names used in Mus musculus: AKR1B1 [Hirakawa 2009]; SPR [Hirakawa 2009, Fujita 2020]

Protein in Musca domestica: A0A172EJV6 [Tang 2016, Tang 2017]
Natural substrates and products in Musca domestica: sepiapterin + NADPH + H+ -> 7,8-dihydrobiopterin + NADP+ [Tang 2017]
Substrates and products in Musca domestica: sepiapterin + NADPH + H+ -> tetrahydrobiopterin + NADP+ (product: no stereochemic specification in the publication) [Tang 2016]
Cofactors in Musca domestica: NADPH [Tang 2016, Tang 2017]
KM in Musca domestica: 0.0235 mM for sepiapterin (pH 6.4, 37°C, recombinant enzyme) [Tang 2016]; 0.02348 mM for sepiapterin (at pH 6.4 and 37°C) [Tang 2017]
Function in Musca domestica: metabolism (sepiapterin reductase (SPR) catalyzes the final steps of tetrahydrobiopterin (BH4) biosynthesis) [Tang 2016]; physiological function (sepiapterin reductase (SPR) catalyzes the final steps of tetrahydrobiopterin (BH4) biosynthesis. BH4 is an essential cofactor for aromatic acid hydroxylases and nitric oxide synthase. BH4 deficiency causes endothelial dysfunction, such as hypertension, atherosclerosis, diabetes, etc.) [Tang 2016]
Expression in Musca domestica: up-regulated (infection with Escherichia coli induces the enzyme in Musca domestica larvae, highest after 24 h) [Tang 2016]
Source tissue in Musca domestica: body wall (larval) [Tang 2016]; fat body (larval) [Tang 2016]; larva [Tang 2016, Tang 2017]; malpighian tubule (larval) [Tang 2016]; midgut (larval, high enzyme level) [Tang 2016]; during the development of Musca domestica, the expression of MDSPR in the larvae is higher than other developmental stages [Tang 2016]; trachea (larval) [Tang 2016]
Subunits in Musca domestica: x * 51000, soluble recombinant His-tagged enzyme, SDS-PAGE [Tang 2016]; x * 51000, SDS-PAGE [Tang 2017]
Molecular weight in Musca domestica: 51000 Da [Tang 2016]
pH optimum in Musca domestica: 4 (recombinant enzyme) [Tang 2016]; 4 [Tang 2017]
pH range in Musca domestica: 2.5-12 (activity range, profile overview, recombinant His-tagged enzyme, over 50% of maximal activity at pH 3.0-11.0) [Tang 2016]; 3-6 (the enzymatic activity is high under the pH range of 3.0 to 6.0) [Tang 2017]
Temperature optimum in Musca domestica: 50 °C (recombinant enzyme) [Tang 2016]; 50 °C [Tang 2017]
Temperature range in Musca domestica: 20-90 °C (activity range, profile overview, recombinant His-tagged enzyme, over 50% of maximal activity at 30-85°C) [Tang 2016]; 40-70 °C (the enzymatic activity is high under the temperature range of 40 to 70°C) [Tang 2017]
Cloning in Musca domestica: subtractive cDNA library screening, DNA and amino acid sequence determination and analysis, sequence comparisons, phylogenetic tree, recombinant expression of His-tagged enzyme in Escherichia coli strain BL21(DE3) [Tang 2016]; expressed in Escherichia coli BL21(DE3) cells [Tang 2017]
Purification in Musca domestica: recombinant His-tagged enzyme from Escherichia coli strain BL21(DE3) [Tang 2016]; Ni-NTA column chromatography [Tang 2017]
Names used in Musca domestica: MDSPR [Tang 2016]; sepiapterin reductase [Tang 2016]; SPR [Tang 2016, Tang 2017]; MDSPI16 protein [Tang 2017]

References:
[Citron 1990] Citron, B.A.; Milstien, S.; Gutierrez, J.C.; Levine, R.A.; Yanak, B.L.; Kaufman, S. Isolation and expression of rat liver sepiapterin reductase cDNA (1990), Proc. Natl. Acad. Sci. USA, 87, 6436-6440.
[Nagai 1968a] Nagai, M. Studies on sepiapterin reductase: further characterization of the reaction product (1968), Arch. Biochem. Biophys., 126, 426-435.
[Matsubara 1966] Matsubara, M.; Katoh, S.; Akino, M.; Kaufman, S. Sepiapterin reductase (1966), Biochim. Biophys. Acta, 122, 202-212.
[Katoh 1971] Katoh, S. Sepiapterin reductase from horse liver: purification and properties of the enzyme (1971), Arch. Biochem. Biophys., 146, 202-214.
[Katoh 1974] Katoh, S.; Arai, Y.; Taketani, T.; Yamada, S. Sepiapterin reductase in blood of various animals and of leukemic rats (1974), Biochim. Biophys. Acta, 370, 378-388.
[Sueoka 1982] Sueoka, T.; Katoh, S. Purification and characterization of sepiapterin reductase from rat erythrocytes (1982), Biochim. Biophys. Acta, 717, 265-271.
[Kerler 1990] Kerler, F.; Hultner, L.; Ziegler, I.; Katzenmaier, G.; Bacher, A. Analysis of the tetrahydrobiopterin synthesizing system during maturation of murine reticulocytes (1990), J. Cell. Physiol., 142, 268-271.
[Katoh 1984] Katoh, S.; Sueoka, T. Sepiapterin reductase exhibits a NADPH-dependent dicarbonyl reductase activity (1984), Biochem. Biophys. Res. Commun., 118, 859-866.
[Katoh 1982] Katoh, S.; Sueoka, T.; Yamada, S. Direct inhibition of brain sepiapterin reductase by a catecholamine and an indoleamine (1982), Biochem. Biophys. Res. Commun., 105, 75-81.
[Smith 1987] Smith, G.K. On the role of sepiapterin reductase in the biosynthesis of tetrahydrobiopterin (1987), Arch. Biochem. Biophys., 255, 254-266.
[Cho 1999] Cho, S.H.; Na, J.U.; Youn, H.; Hwang, C.S.; Lee, C.H.; Kang, S.O. Sepiapterin reductase producing L-threo-dihydrobiopterin from Chlorobium tepidum (1999), Biochem. J., 340, 497-503.
[Fujimoto 2001] Fujimoto, K.; Hara, M.; Yamada, H.; Sakurai, M.; Inaba, A.; Tomomura, A.; Katoh, S. Role of the conserved Ser-Tyr-Lys triad of the SDR family in sepiapterin reductase (2001), Chem. Biol. Interact., 130-132, 825-832.
[Kim 2000] Kim, Y.A.; Chung, H.J.; Kim, Y.J.; Choi, Y.K.; Hwang, Y.K.; Lee, S.W.; Park, Y.S. Characterization of recombinant Dictyostelium discoideum sepiapterin reductase expressed in E. coli (2000), Mol. Cells, 10, 405-410.
[Auerbach 1997] Auerbach, G.; Herrmann, A.; Gutlich, M.; Fischer, M.; Jacob, U.; Bacher, A.; Huber, R. The 1.25 A crystal structure of sepiapterin reductase reveals its binding mode to pterins and brain neurotransmitters (1997), EMBO J., 16, 7219-7230.
[Ikemoto 2002] Ikemoto, K.; Suzuki, T.; Ichinose, H.; Ohye, T.; Nishimura, A.; Nishi, K.; Nagatsu, I.; Nagatsu, T. Localization of sepiapterin reductase in the human brain (2002), Brain Res., 954, 237-246.
[Fujimoto 2003] Fujimoto, K.; Sakurai, M.; Kawase, M.; Katoh, S. Effect of antisense oligodeoxynucleotide for sepiapterin reductase on the viability of PC12 cells in the presence of exogenous carbonyl compounds (2003), Chem. Biol. Interact., 143-144, 583-586.
[Choi 2005a] Choi, Y.K.; Jun, S.R.; Cha, E.Y.; Park, J.S.; Park, Y.S. Sepiapterin reductases from Chlorobium tepidum and Chlorobium limicola catalyze the synthesis of L-threo-tetrahydrobiopterin from 6-pyruvoyltetrahydropterin (2005), FEMS Microbiol. Lett., 242, 95-99.
[Supangat 2005] Supangat, S.; Choi, Y.K.; Park, Y.S.; Son, D.; Han, C.D.; Lee, K.H. Expression, purification, crystallization and preliminary X-ray analysis of sepiapterin reductase from Chlorobium tepidum (2005), Acta Crystallogr. Sect. F, 61, 202-204.
[Nagai 1968b] Nagai, M. Studies on sepiapterin reductase: further characterization of the reaction product (1968), Arch. Biochem. Biophys., 126, 420-435.
[Choi 2006] Choi, Y.K.; Kong, J.S.; Park, Y.S. Functional role of sepiapterin reductase in the biosynthesis of tetrahydropteridines in Dictyostelium discoideum Ax2 (2006), Biochim. Biophys. Acta, 1760, 877-882.
[Choi 2005b] Choi, Y.K.; Park, J.S.; Kong, J.S.; Morio, T.; Park, Y.S. D-threo-tetrahydrobiopterin is synthesized via 1-oxo-2-D-hydroxypropyl-tetrahydropterin in Dictyostelium discoideum Ax2 (2005), FEBS Lett., 579, 3085-3089.
[Supangat 2006] Supangat, S.; Seo, K.H.; Choi, Y.K.; Park, Y.S.; Son, D.; Han, C.D.; Lee, K.H. Structure of Chlorobium tepidum sepiapterin reductase complex reveals the novel substrate binding mode for stereospecific production of L-threo-tetrahydrobiopterin (2006), J. Biol. Chem., 281, 2249-2256.
[Takazawa 2008] Takazawa, C.; Fujimoto, K.; Homma, D.; Sumi-Ichinose, C.; Nomura, T.; Ichinose, H.; Katoh, S. A brain-specific decrease of the tyrosine hydroxylase protein in sepiapterin reductase-null mice - as a mouse model for Parkinsons disease (2008), Biochem. Biophys. Res. Commun., 367, 787-792.
[Kim 2007] Kim, H.L.; Choi, Y.K.; Kim, d.o..H.; Park, S.O.; Han, J.; Park, Y.S. Tetrahydropteridine deficiency impairs mitochondrial function in Dictyostelium discoideum Ax2 (2007), FEBS Lett., 581, 5430-5434.
[Supangat 2008] Supangat, S.; Park, S.O.; Seo, K.H.; Lee, S.Y.; Park, Y.S.; Lee, K.H. Role of Phe-99 and Trp-196 of sepiapterin reductase from Chlorobium tepidum in the production of L-threo-tetrahydrobiopterin (2008), Acta Biochim. Biophys. Sin. (Shanghai), 40, 513-518.
[Hirakawa 2009] Hirakawa, H.; Sawada, H.; Yamahama, Y.; Takikawa, S.; Shintaku, H.; Hara, A.; Mase, K.; Kondo, T.; Iino, T. Expression analysis of the aldo-keto reductases involved in the novel biosynthetic pathway of tetrahydrobiopterin in human and mouse tissues (2009), J. Biochem., 146, 51-60.
[Tang 2016] Tang, Y.; Pei, Z.; Liu, L.; Wang, D.; Kong, L.; Liu, S.; Jiang, X.; Gao, Y.; Ma, H. Expression and enzyme activity detection of a sepiapterin reductase gene from Musca domestica larva (2016), Appl. Biochem. Biotechnol., 181, 604-612.
[Yang 2015] Yang, S.; Jan, Y.H.; Mishin, V.; Richardson, J.R.; Hossain, M.M.; Heindel, N.D.; Heck, D.E.; Laskin, D.L.; Laskin, J.D. Sulfa drugs inhibit sepiapterin reduction and chemical redox cycling by sepiapterin reductase (2015), J. Pharmacol. Exp. Ther., 352, 529-540.
[Tang 2017] Tang, Y.; Pei, Z.; Liu, L.; Wang, D.; Kong, L.; Liu, S.; Jiang, X.; Gao, Y.; Ma, H. Expression and enzyme activity detection of a sepiapterin reductase gene from Musca domestica larva (2017), Appl. Biochem. Biotechnol., 181, 604-612 .
[Fujita 2020] Fujita, M.; Scheffer, D.D.L.; Turnes, B.L.; Cronin, S.J.F.; Latremoliere, A.; Costigan, M.; Woolf, C.J.; Latini, A.; Andrews, N.A. Sepiapterin reductase inhibition selectively reduces inflammatory joint pain and increases urinary sepiapterin (2020), Arthritis Rheumatol., 72, 57-66 .
[Ranjpour 2021] Ranjpour, M.; Wajid, S.; Jain, S.K. Elevated expression of sepiapterin reductase, regulator of G protein signaling 1, hypothetical protein CXorf58 homolog, and zinc finger and BTB domain-containing protein 21 isoform X2 is associated with progression of hepatocellular carcinoma (2021), Protoplasma, 258, 1133-1143.